# CCL2
Type: protein
Organism: Homo sapiens
Identifier: P13500
Protein name: C-C motif chemokine 2

Curated causal relations that act on it:
1. IFNAR (complex: IFNAR1, IFNAR2) increases the expression of CCL2 (indirect).
  Evidence (PMID 32283152; Mus musculus): The rapid replication of SARS-CoV in BALB/c mice induces the delayed release of IFN-α/β, which is accompanied by the influx of many pathogenic inflammatory mononuclear macrophages. The accumulated mononuclear macrophages receive activating signals through the IFN-α/β receptors on their surface and produce more monocyte chemoattractants (such as CCL2, CCL7, and CCL12), resulting in the further accumulation of mononuclear macrophages.
2. Macrophage_activation (phenotype) up-regulates the quantity of CCL2 (indirect).
  Evidence (PMID 32283152; Mus musculus): The rapid replication of SARS-CoV in BALB/c mice induces the delayed release of IFN-α/β, which is accompanied by the influx of many pathogenic inflammatory mononuclear macrophages. The accumulated mononuclear macrophages receive activating signals through the IFN-α/β receptors on their surface and produce more monocyte chemoattractants (such as CCL2, CCL7, and CCL12), resulting in the further accumulation of mononuclear macrophages.
3. AP1 (complex: FOS, JUN) up-regulates the activity of CCL2 by transcriptional regulation.
  Evidence (PMID 21561061; Homo sapiens): 3b Potentiates AP-1-Dependent MCP-1 Promoter Activity
4. CRP (C-reactive protein) increases the expression of CCL2 by transcriptional regulation (indirect).
  Evidence (PMID 26961257; Homo sapiens, retinal pigment epithelium cell): In this study, we provide mechanistic insight into how CRP contributes to the development of AMD. In particular, we show that monomeric CRP (mCRP) but not the pentameric form (pCRP) upregulates IL-8 and CCL2 levels in retinal pigment epithelial cells. Further, we show that complement factor H (FH) binds mCRP to dampen its proinflammatory activity. FH from AMD patients carrying the "risk" His402 polymorphism displays impaired binding to mCRP, and therefore proinflammatory effects of mCRP remain unrestrained.
5. HIF1A (Hypoxia-inducible factor 1-alpha) increases the expression of CCL2 by transcriptional regulation.
  Evidence (PMID 17474992; Homo sapiens, perivascular astrocyte): These findings suggest that both MCP-1 and MCP-5 are HIF-1 target genes and that HIF-1α is involved in transcriptional induction of these two chemokines in astrocytes by hypoxia.
6. NfKb-p65/p50 (complex: NFKB1, RELA) increases the expression of CCL2 by transcriptional regulation (indirect).
  Evidence (PMID 20219869; Homo sapiens, skeletal muscle): Once in the nucleus, NF-kB can induce the transcription of iNOS, TNF-alpha, and IL-1, which may then promote further NF-kB activation, as well as elevate the expression of other inflammatory mediators such as CCL2 and IL-6.
7. NfKb-p65/p50 (complex: NFKB1, RELA) up-regulates CCL2 by transcriptional regulation (indirect).
  Evidence (PMID 20086235; Homo sapiens, macrophage): Both NF-κBs bind to a conserved DNA motif (80) that is found in numerous IL-1–responsive genes, in particular the ones encoding IκBα (81), IL-6 (82), IL-8 (18, 83,84), monocyte chemoattractant protein 1 (MCP1) (28), and cyclooxygenase 2 (COX2)
8. PRDM1 (PR domain zinc finger protein 1) represses the expression of CCL2 by transcriptional regulation.
  Evidence (PMID 19915049): Blimp-1 binds to the proinflammatory cytokine/chemokine genes, Il-6 and Ccl2, and negatively regulates their expression.